2,4,6-trihydroxycinnamoyl-CoA (cpd31919) in ModelSEED biochemistry

formula C30H38N7O20P3S, charge -4, mass 941.646; SMILES CC(C)(COP(=O)([O-])OP(=O)([O-])OC[C@H]1O[C@@H](n2cnc3c(N)ncnc32)[C@H](O)[C@@H]1OP(=O)([O-])[O-])[C@@H](O)C(=O)NCCC(=O)NCCSC(=O)/C=C/c1cc(O)c(O)cc1O; InChIKey SYWCHDHDSJLGJL-VWNJLPARSA-J

MetaCyc CPD-18078

Formed in:
- O2 + 2-Oxoglutarate + Caffeoyl-CoA => CO2 + Succinate + 2,4,6-trihydroxycinnamoyl-CoA (rxn45432)
Consumed in:
- 2,4,6-trihydroxycinnamoyl-CoA => CoA + Esculetin (rxn47806)